MIR514B (Homo sapiens): relations recorded in Comparative Toxicogenomics Database

MIR514B is affected by Silver [PMID 26551752]; sodium arsenite [PMID 28972549].